S-adenosylmethioninamine biosynthesis in Brassica juncea (Indian mustard) (Sinapis juncea)

Class: Amine and polyamine biosynthesis

Sub-pathway: S-adenosylmethioninamine from S-adenosyl-L-methionine
Step 1 of 1: S-adenosylmethionine decarboxylase proenzyme 1, gene SAMDC1, UniProt Q42613, EC 4.1.1.50
  S-adenosyl-L-methionine + H(+) = S-adenosyl 3-(methylsulfanyl)propylamine + CO2 [RHEA:15981]
  Cofactors: pyruvate
Step 1 of 1: S-adenosylmethionine decarboxylase proenzyme 2, gene SAMDC2, UniProt O49972, EC 4.1.1.50
  S-adenosyl-L-methionine + H(+) = S-adenosyl 3-(methylsulfanyl)propylamine + CO2 [RHEA:15981]
  Cofactors: pyruvate
Step 1 of 1: S-adenosylmethionine decarboxylase proenzyme 3, gene SAMDC3, UniProt Q9SDM8, EC 4.1.1.50
  S-adenosyl-L-methionine + H(+) = S-adenosyl 3-(methylsulfanyl)propylamine + CO2 [RHEA:15981]
  Cofactors: pyruvate
